One subsystem of Recon 2, a genome-scale metabolic model of Homo sapiens, version 2.04: 12 reactions and 19 genes.

reaction | equation | compartment | EC | gene rule | PMID
galactokinase | ATP + D-Galactose → ADP + H+ + (2R,3R,4S,5R,6R)-3,4,5-trihydroxy-6-(hydroxymethyl)oxan-2-yl phosphate | cytosol | 2.7.1.6 | (GALK1) or (GALK2) or (GALK2) | 4371022
galactose-1-phosphate uridylyltransferase | H+ + UTP + (2R,3R,4S,5R,6R)-3,4,5-trihydroxy-6-(hydroxymethyl)oxan-2-yl phosphate ⇌ UDP-D-galactose(2-) + Diphosphate | cytosol | 2.7.7.12 | (GALT) or (GALT) or (GALT) | 1427861
UDPglucose 4-epimerase | UDPglucose ⇌ UDP-D-galactose(2-) | cytosol | 5.1.3.2 | (GALE) or (GALE) | 11117433
UDPglucose--hexose-1-phosphate uridylyltransferase | (2R,3R,4S,5R,6R)-3,4,5-trihydroxy-6-(hydroxymethyl)oxan-2-yl phosphate + UDPglucose ⇌ UDP-D-galactose(2-) + D-Glucose 1-phosphate | cytosol | 2.7.7.12 | (GALT) or (GALT) or (GALT) | 12923184
UTP-glucose-1-phosphate uridylyltransferase | H+ + D-Glucose 1-phosphate + UTP ⇌ Diphosphate + UDPglucose | cytosol | 2.7.7.9 | (UGP2) or (UGP2) | 9119383
D-Galactose:NADP+ 1-oxidoreductase | H+ + NADPH + D-Galactose ⇌ NADP+ + galactitol | cytosol | 1.1.1.21 | (AKR1B1) or (AKR1A1) or (AKR1A1) | 12704219
ketohexokinase (D-tagatose) | ATP + D-tagatose → ADP + H+ + D-Tagatose 1-phosphate | cytosol | 2.7.1.3 | (KHK) or (KHK) | 2996495, 6284103, 6298387
D-Tagatose 1-phosphate D-glyceraldehyde-3-phosphate-lyase | D-Tagatose 1-phosphate ⇌ Dihydroxyacetone phosphate + D-Glyceraldehyde | cytosol | 4.1.2.13 | ALDOB | 2996495, 6284103, 6298387
b-galactosidase, extracellular | H2O + Lactose → D-glucose + D-Galactose | extracellular space | 3.2.1.23 | (LCT) or (GLB1) | 5774109
b-galactosidase,lysosomal | H2O + Lactose → D-Galactose + D-glucose | lysosome | 3.2.1.18 | (CTSA) and (GLB1) and (GALNS) and (NEU1) or (CTSA) and (GLB1) | 11550799, 1755850, 1794986, 1953646, 2111707, 3143362, 39554, 7213753, 7575473, 8985184, 9020182, 9054950
sucrose hydrolyzing enxyme, extracellular | H2O + Sucrose → D-glucose + D-Fructose | extracellular space | 3.2.1.26 | (SI) or (MGAM) | 1560017, 3143729
UDPgalactose:D-glucose 4-beta-D-galactosyltransferase, Golgi apparatus | UDP-D-galactose(2-) + D-glucose → H+ + UDP + Lactose | Golgi apparatus | 2.4.1.22 | (LALBA) and (B4GALT1) or (B4GALT2) or (B4GALT2) | 11419947

Subsystem: Galactose metabolism